A KEGG ortholog group

The ortholog described above: thioesterase
KEGG ortholog K22713
Symbol: pltG
EC: 3.1.2.-
